Inner membrane ABC transporter permease protein ydcV (ydcV, b1443, UniProt P0AFR9)

Organism: Escherichia coli K-12 MG1655
Location: Cell inner membrane; Multi-pass membrane protein
General function: Involved in transporter activity
Specific function: Probably part of the binding-protein-dependent transport system ydcSTUV; probably responsible for the translocation of the substrate across the membrane

Metabolites
Adenosine triphosphate; ADP; Hydrogen ion; Phosphate; Putrescine; Spermidine; Water

Gene Ontology
Component: cell part; membrane
Function: transporter activity
Process: establishment of localization; transport

References
PMID 9097039, PMID 9278503, PMID 15919996, PMID 16738553